C1y-C6a:C1y+*-*+O6a:C1y+O1a-C1c+O6a; O2x-O1a:C1z-*:C1y-C1c
KEGG reaction class RC02983 (atom-type changes at the reaction centre, the different atoms and the matched atoms)

Substrate-product pairs:
- 3-Phospho-D-glycerate / D-Fructose 1,6-bisphosphate

Reactions:
- D-Fructose 1,6-bisphosphate <=> 3-Phospho-D-glycerate (R09100)
